Causal activity model. Organism: Mus musculus.

1. 5'-nucleotidase activity, enabled by Nt5c2 [PMID 5560407, PMID 9371705]
   occurs in: cytosol [PMID 11690631]
   part of: GMP catabolic process [PMID 5560407]
   provides input for step 2 (Pnp purine-nucleoside phosphorylase activity) [GO_REF:0000008, PMID 11783524, PMID 5560407, PMID 9371705]
2. purine-nucleoside phosphorylase activity, enabled by Pnp [GO_REF:0000008, PMID 11783524]
   occurs in: cytosol [PMID 109081]
   part of: GMP catabolic process [PMID 11783524]

Gene products: Nt5c2, Pnp

Model: GMP catabolic process to guanine (Mouse)